One subsystem of Recon3D, a genome-scale metabolic model of Homo sapiens, version 3.01: 45 reactions and 34 genes.

- Ubiquinone-10 + Alpha-Tocopheryl Hydroquinone ⇌ Ubiquinol-10 + Alpha-Tocopheryl Quinone in the cytosol. RE2327 (EC 1.14.99.10), no gene assigned. PMID 9223282.
- 8Alpha-Hydroxytocopherone ⇌ Alpha-Tocopheryl Quinone in the cytosol. RE2373 (EC 1.14.14.1), no gene assigned. PMID 10385606.
- H2O [cytosol] + Ubiquinone-10 [mitochondrion] + (+)-Alpha-Tocopherol [cytosol] ⇌ Ubiquinol-10 [mitochondrion] + Alpha-Tocopheryl Quinone [cytosol]. HMR_6499, no gene assigned.
- Ubiquinone-10 [mitochondrion] + Alpha-Tocopheryl Hydroquinone [cytosol] ⇌ Ubiquinol-10 [mitochondrion] + Alpha-Tocopheryl Quinone [cytosol]. HMR 6500 (EC 2.6.1.1, 2.6.1.7), no gene assigned. PMID 9223282.
- H2O + 7,8-Epoxy-8Alpha-Hydroperoxytocopherone ⇌ Hydrogen Peroxide + 5,6-Epoxy-Alpha-Tocopheryl Quinone in the cytosol. RE2375 (EC 1.14.14.1), no gene assigned. PMID 10385606.
- H2O + 4Alpha,5-Epoxy-8Alpha-Hydroperoxytocopherone ⇌ Hydrogen Peroxide + 2,3-Epoxy-Alpha-Tocopheryl Quinone in the cytosol. RE2377, no gene assigned. PMID 10385606.
- Oxygen + H+ + NADPH + (+)-Gama-Tocopherol → H2O + NADP+ + 13-Hydroxy-Gama-Tocopherol in the endoplasmic reticulum. Leukotriene-B4 20-Monooxygenase (EC 1.14.13.30), encoded by CYP4F2 or CYP4F3 or CYP4F22. PMID 11997390.
- 2 Oxygen + H+ + 2 NADPH + 13-Hydroxy-Gama-Tocopherol → 3 H2O + 2 NADP+ + 13'-Carboxy-Gama-Tocopherol in the endoplasmic reticulum. Leukotriene-B4 20-Monooxygenase (EC 1.14.13.30), encoded by CYP4F2 or CYP4F3 or CYP4F22. PMID 11997390.
- Oxygen + H+ + NADPH + (+)-Alpha-Tocopherol → H2O + NADP+ + 13-Hydroxy-Alpha-Tocopherol in the cytosol. Leukotriene-B4 20-Monooxygenase (EC 1.14.13.30), no gene assigned. PMID 11997390.
- 2 Oxygen + H+ + 2 NADPH + 13-Hydroxy-Alpha-Tocopherol → 3 H2O + 2 NADP+ + 13'-Carboxy-Alpha-Tocopherol in the cytosol. Leukotriene-B4 20-Monooxygenase (EC 1.14.13.30), no gene assigned. PMID 11997390.
- Oxygen + H+ + NADPH + (+)-Alpha-Tocopherol → H2O + NADP+ + 13-Hydroxy-Alpha-Tocopherol in the endoplasmic reticulum. Leukotriene-B4 20-Monooxygenase (EC 1.14.13.30), encoded by CYP4F2 or CYP4F3 or CYP4F22. PMID 11997390.
- 2 Oxygen + H+ + 2 NADPH + 13-Hydroxy-Alpha-Tocopherol → 3 H2O + 2 NADP+ + 13'-Carboxy-Alpha-Tocopherol in the endoplasmic reticulum. Leukotriene-B4 20-Monooxygenase (EC 1.14.13.30), encoded by CYP4F2 or CYP4F3 or CYP4F22. PMID 11997390.
- CO2 + Peroxynitrite ⇌ Nitrosoperoxycarbonate in the cytosol. RE2533 (EC 2.3.1.13), no gene assigned. PMID 9425126.
- Nitrite + Gama-Tocopheroxyl Radical ⇌ 5-Nitro-Gama-Tocopherol in the cytosol. RE2705, no gene assigned. PMID 11890747, 9789014.
- H+ + (+)-Gama-Tocopherol + Peroxynitrite ⇌ H2O + 5-Nitro-Gama-Tocopherol in the cytosol. RE2948, no gene assigned. PMID 11890747.
- Oxygen + H+ + NADPH + Alpha-Tocotrienol → H2O + NADP+ + 13-Hydroxy-Alpha-Tocotrienol in the cytosol. Leukotriene-B4 20-Monooxygenase (EC 1.14.13.30), no gene assigned. PMID 10191290, 11997390, 12368403.
- 2 Oxygen + H+ + 2 NADPH + 13-Hydroxy-Alpha-Tocotrienol → 3 H2O + 2 NADP+ + 13'-Carboxy-Alpha-Tocotrienol in the cytosol. Leukotriene-B4 20-Monooxygenase (EC 1.14.13.30), no gene assigned. PMID 10191290, 11997390, 12368403.
- Oxygen + H+ + NADPH + Alpha-Tocotrienol → H2O + NADP+ + 13-Hydroxy-Alpha-Tocotrienol in the endoplasmic reticulum. Leukotriene-B4 20-Monooxygenase (EC 1.14.13.30), encoded by CYP4F2 or CYP4F3 or CYP4F22. PMID 10191290, 11997390, 12368403.
- 2 Oxygen + H+ + 2 NADPH + 13-Hydroxy-Alpha-Tocotrienol → 3 H2O + 2 NADP+ + 13'-Carboxy-Alpha-Tocotrienol in the endoplasmic reticulum. Leukotriene-B4 20-Monooxygenase (EC 1.14.13.30), encoded by CYP4F2 or CYP4F3 or CYP4F22. PMID 10191290, 11997390, 12368403.
- H2O + Gama-Tocopheroxyl Radical ⇌ H+ + 8Alpha-Hydroxy-Gama-Tocopherone in the cytosol. RE3636 (EC 1.3.3.6), no gene assigned. PMID 10385606, 11722951, 9789014.
- 8Alpha-Hydroxy-Gama-Tocopherone ⇌ Gama-Tocopheryl Quinone in the cytosol. RE3295, no gene assigned. PMID 11722951, 9789014.
- H2O + Oxygen + 3 H+ + NAD+ + CoA + ATP + 13'-Carboxy-Alpha-Tocotrienol → NADH + Propanoyl Coenzyme A + AMP + Diphosphate + Hydrogen Peroxide + 11-Carboxy-Alpha-Tocotrienol in the mitochondrion. 3-Hydroxyacyl Coenzyme A Dehydrogenase (EC 1.1.1.35, 1.3.3.6, 2.3.1.154, 2.3.1.16, 3.1.2.2, 4.2.1.17, 5.1.99.4, 6.2.1.-), encoded by ACAA1 or HSD17B10 or HADHA or ACOX3 or ACOT7 or ACOT8 or ACOT2 or ECHS1 or SLC27A1 or HSD17B4 or BAAT or HADHB or HADH or SLC27A2 or SLC27A3 or AASDH or ACOX1 or ACSF2 or SLC27A4 or ACAA2 or ACSF3 or ACOT4 or ACOT1 or AMACR or LOC344967.
- H2O + Oxygen + H+ + NAD+ + CoA + ATP + 11-Carboxy-Alpha-Tocotrienol → NADH + Acetyl Coenzyme A + AMP + Diphosphate + Hydrogen Peroxide + 9-Carboxy-Alpha-Tocotrienol + Hydroxide Ion in the mitochondrion. 3-Hydroxyacyl Coenzyme A Dehydrogenase (EC 1.1.1.35, 1.3.1.34, 1.3.3.6, 2.3.1.16, 3.1.2.2, 3.1.2.27, 4.2.1.17, 5.1.99.4, 5.3.3.8, 6.2.1.-), encoded by ACAA1 or HSD17B10 or HADHA or ACOX3 or ACOT7 or ACOT8 or DECR1 or ACOT2 or ECHS1 or SLC27A1 or HSD17B4 or BAAT or HADHB or HADH or SLC27A2 or SLC27A3 or AASDH or ACOX1 or ACSF2 or SLC27A4 or ACAA2 or ECI1 or ACSF3 or ACOT4 or ACOT1 or ECI2 or AMACR or DECR2 or LOC344967.
- H2O + Oxygen + 3 H+ + NAD+ + CoA + ATP + 9-Carboxy-Alpha-Tocotrienol → NADH + Propanoyl Coenzyme A + AMP + Diphosphate + Hydrogen Peroxide + 7-Carboxy-Alpha-Tocotrienol in the mitochondrion. HMR_6434, no gene assigned.
- H2O + Oxygen + 3 H+ + NAD+ + CoA + ATP + 7-Carboxy-Alpha-Tocotrienol → NADH + Acetyl Coenzyme A + AMP + Diphosphate + Hydrogen Peroxide + 5-Carboxy-Alpha-Chromanol in the mitochondrion. 3-Hydroxyacyl Coenzyme A Dehydrogenase (EC 1.1.1.35, 1.3.1.34, 1.3.3.6, 2.3.1.16, 3.1.2.2, 3.1.2.27, 4.2.1.17, 5.1.99.4, 5.3.3.8, 6.2.1.-), encoded by ACAA1 or HSD17B10 or HADHA or ACOX3 or ACOT7 or ACOT8 or DECR1 or ACOT2 or ECHS1 or SLC27A1 or HSD17B4 or BAAT or HADHB or HADH or SLC27A2 or SLC27A3 or AASDH or ACOX1 or ACSF2 or SLC27A4 or ACAA2 or ECI1 or ACSF3 or ACOT4 or ACOT1 or ECI2 or AMACR or DECR2 or LOC344967.
- H2O + Oxygen + H+ + NAD+ + CoA + ATP + 5-Carboxy-Alpha-Chromanol → NADH + Propanoyl Coenzyme A + AMP + Diphosphate + Hydrogen Peroxide + 3'-Carboxy-Alpha-Chromanol + Hydroxide Ion in the mitochondrion. 3-Hydroxyacyl Coenzyme A Dehydrogenase (EC 1.1.1.35, 1.3.3.6, 2.3.1.154, 2.3.1.16, 3.1.2.2, 4.2.1.17, 5.1.99.4, 6.2.1.-), encoded by ACAA1 or HSD17B10 or HADHA or ACOX3 or ACOT7 or ACOT8 or ACOT2 or ECHS1 or SLC27A1 or HSD17B4 or BAAT or HADHB or HADH or SLC27A2 or SLC27A3 or AASDH or ACOX1 or ACSF2 or SLC27A4 or ACAA2 or ACSF3 or ACOT4 or ACOT1 or AMACR or LOC344967.
- Oxygen + H+ + NADPH + Gama-Tocotrienol → H2O + NADP+ + 13-Hydroxy-Gama-Tocotrienol in the cytosol. Leukotriene-B4 20-Monooxygenase (EC 1.14.13.30), encoded by CYP4F11 or CYP4F22 or CYP4F2 or CYP4F8 or CYP4F3. PMID 11997390, 10191290, 12368403.
- 2 Oxygen + H+ + 2 NADPH + 13-Hydroxy-Gama-Tocotrienol → 3 H2O + 2 NADP+ + 13'-Carboxy-Gama-Tocotrienol in the cytosol. Leukotriene-B4 20-Monooxygenase (EC 1.14.13.30), no gene assigned. PMID 10191290, 11997390, 12368403.
- Oxygen + H+ + NADPH + Gama-Tocotrienol → H2O + NADP+ + 13-Hydroxy-Gama-Tocotrienol in the endoplasmic reticulum. Leukotriene-B4 20-Monooxygenase (EC 1.14.13.30), encoded by CYP4F11 or CYP4F22 or CYP4F2 or CYP4F8 or CYP4F3. PMID 11997390, 10191290, 12368403.
- 2 Oxygen + H+ + 2 NADPH + 13-Hydroxy-Gama-Tocotrienol → 3 H2O + 2 NADP+ + 13'-Carboxy-Gama-Tocotrienol in the endoplasmic reticulum. Leukotriene-B4 20-Monooxygenase (EC 1.14.13.30), encoded by CYP4F2 or CYP4F3 or CYP4F22. PMID 10191290, 11997390, 12368403.
- H2O + Oxygen + 3 H+ + NAD+ + CoA + ATP + 13'-Carboxy-Gama-Tocotrienol → NADH + Propanoyl Coenzyme A + AMP + Diphosphate + Hydrogen Peroxide + 11-Carboxy-Gamma-Tocotrienol in the mitochondrion. HMR_6447 (EC 2.6.1.13), no gene assigned.
- H2O + Oxygen + 3 H+ + NAD+ + CoA + ATP + 9-Carboxy-Gamma-Tocotrienol → NADH + Propanoyl Coenzyme A + AMP + Diphosphate + Hydrogen Peroxide + 7-Carboxy-Gamma-Tocotrienol in the mitochondrion. 3-Hydroxyacyl Coenzyme A Dehydrogenase (EC 1.1.1.35, 1.3.3.6, 2.3.1.154, 2.3.1.16, 3.1.2.2, 4.2.1.17, 5.1.99.4, 6.2.1.-), encoded by ACAA1 or HSD17B10 or HADHA or ACOX3 or ACOT7 or ACOT8 or ACOT2 or ECHS1 or SLC27A1 or HSD17B4 or BAAT or HADHB or HADH or SLC27A2 or SLC27A3 or AASDH or ACOX1 or ACSF2 or SLC27A4 or ACAA2 or ACSF3 or ACOT4 or ACOT1 or AMACR or LOC344967.
- H2O + Oxygen + 3 H+ + NAD+ + CoA + ATP + 7-Carboxy-Gamma-Tocotrienol → NADH + Acetyl Coenzyme A + AMP + Diphosphate + Hydrogen Peroxide + 5-Carboxy-Gamma-Chromanol in the mitochondrion. 3-Hydroxyacyl Coenzyme A Dehydrogenase (EC 1.1.1.35, 1.3.1.34, 1.3.3.6, 2.3.1.16, 3.1.2.2, 3.1.2.27, 4.2.1.17, 5.1.99.4, 5.3.3.8, 6.2.1.-), encoded by ACAA1 or HSD17B10 or HADHA or ACOX3 or ACOT7 or ACOT8 or DECR1 or ACOT2 or ECHS1 or SLC27A1 or HSD17B4 or BAAT or HADHB or HADH or SLC27A2 or SLC27A3 or AASDH or ACOX1 or ACSF2 or SLC27A4 or ACAA2 or ECI1 or ACSF3 or ACOT4 or ACOT1 or ECI2 or AMACR or DECR2 or LOC344967.
- H2O + Oxygen + H+ + NAD+ + CoA + ATP + 5-Carboxy-Gamma-Chromanol → NADH + Propanoyl Coenzyme A + AMP + Diphosphate + Hydrogen Peroxide + Gama-Carboxyethyl-Hydroxychroman + Hydroxide Ion in the mitochondrion. 3-Hydroxyacyl Coenzyme A Dehydrogenase (EC 1.1.1.35, 1.3.3.6, 2.3.1.154, 2.3.1.16, 3.1.2.2, 4.2.1.17, 5.1.99.4, 6.2.1.-), encoded by ACAA1 or HSD17B10 or HADHA or ACOX3 or ACOT7 or ACOT8 or ACOT2 or ECHS1 or SLC27A1 or HSD17B4 or BAAT or HADHB or HADH or SLC27A2 or SLC27A3 or AASDH or ACOX1 or ACSF2 or SLC27A4 or ACAA2 or ACSF3 or ACOT4 or ACOT1 or AMACR or LOC344967.
- H+ + Gama-Tocopheroxyl Radical ⇌ (+)-Gama-Tocopherol in the cytosol. HMR 6456 (EC 2.6.1.1), no gene assigned. PMID 9789014.
- Oxygen + H+ + NADPH + (+)-Gama-Tocopherol → H2O + NADP+ + 13-Hydroxy-Gama-Tocopherol in the cytosol. Leukotriene-B4 20-Monooxygenase (EC 1.14.13.30), no gene assigned. PMID 11997390.
- 2 Oxygen + H+ + 2 NADPH + 13-Hydroxy-Gama-Tocopherol → 3 H2O + 2 NADP+ + 13'-Carboxy-Gama-Tocopherol in the cytosol. Leukotriene-B4 20-Monooxygenase (EC 1.14.13.30), no gene assigned. PMID 11997390.
- H2O + Oxygen + H+ + NAD+ + CoA + ATP + 13'-Carboxy-Gama-Tocopherol → NADH + Propanoyl Coenzyme A + AMP + Diphosphate + Hydrogen Peroxide + 11-Carboxy-Gamma-Chromanol + Hydroxide Ion in the mitochondrion. HMR_6470 (EC 1.1.1.95), no gene assigned.
- H2O + Oxygen + H+ + NAD+ + CoA + ATP + 11-Carboxy-Gamma-Chromanol → NADH + Acetyl Coenzyme A + AMP + Diphosphate + Hydrogen Peroxide + 9-Carboxy-Gamma-Chromanol + Hydroxide Ion in the mitochondrion. 3-Hydroxyacyl Coenzyme A Dehydrogenase (EC 1.1.1.35, 1.3.3.6, 2.3.1.154, 2.3.1.16, 3.1.2.2, 4.2.1.17, 5.1.99.4, 6.2.1.-), encoded by ACAA1 or HSD17B10 or HADHA or ACOX3 or ACOT7 or ACOT8 or ACOT2 or ECHS1 or SLC27A1 or HSD17B4 or BAAT or HADHB or HADH or SLC27A2 or SLC27A3 or AASDH or ACOX1 or ACSF2 or SLC27A4 or ACAA2 or ACSF3 or ACOT4 or ACOT1 or AMACR or LOC344967.
- H2O + Oxygen + H+ + NAD+ + CoA + ATP + 9-Carboxy-Gamma-Chromanol → NADH + Propanoyl Coenzyme A + AMP + Diphosphate + Hydrogen Peroxide + 7-Carboxy-Gamma-Chromanol + Hydroxide Ion in the mitochondrion. 3-Hydroxyacyl Coenzyme A Dehydrogenase (EC 1.1.1.35, 1.3.3.6, 2.3.1.154, 2.3.1.16, 3.1.2.2, 4.2.1.17, 5.1.99.4, 6.2.1.-), encoded by ACAA1 or HSD17B10 or HADHA or ACOX3 or ACOT7 or ACOT8 or ACOT2 or ECHS1 or SLC27A1 or HSD17B4 or BAAT or HADHB or HADH or SLC27A2 or SLC27A3 or AASDH or ACOX1 or ACSF2 or SLC27A4 or ACAA2 or ACSF3 or ACOT4 or ACOT1 or AMACR or LOC344967.
- H2O + Oxygen + H+ + NAD+ + CoA + ATP + 7-Carboxy-Gamma-Chromanol → NADH + Acetyl Coenzyme A + AMP + Diphosphate + Hydrogen Peroxide + 5-Carboxy-Gamma-Chromanol + Hydroxide Ion in the mitochondrion. 3-Hydroxyacyl Coenzyme A Dehydrogenase (EC 1.1.1.35, 1.3.3.6, 2.3.1.154, 2.3.1.16, 3.1.2.2, 4.2.1.17, 5.1.99.4, 6.2.1.-), encoded by ACAA1 or HSD17B10 or HADHA or ACOX3 or ACOT7 or ACOT8 or ACOT2 or ECHS1 or SLC27A1 or HSD17B4 or BAAT or HADHB or HADH or SLC27A2 or SLC27A3 or AASDH or ACOX1 or ACSF2 or SLC27A4 or ACAA2 or ACSF3 or ACOT4 or ACOT1 or AMACR or LOC344967.
- H2O + Oxygen + H+ + NAD+ + CoA + ATP + 13'-Carboxy-Alpha-Tocopherol → NADH + Propanoyl Coenzyme A + AMP + Diphosphate + Hydrogen Peroxide + 11-Carboxy-Alpha-Chromanol + Hydroxide Ion in the mitochondrion. HMR_6482 (EC 1.1.1.79, 1.1.1.81), no gene assigned.
- H2O + Oxygen + H+ + NAD+ + CoA + ATP + 11-Carboxy-Alpha-Chromanol → NADH + Acetyl Coenzyme A + AMP + Diphosphate + Hydrogen Peroxide + 9-Carboxy-Alpha-Chromanol + Hydroxide Ion in the mitochondrion. 3-Hydroxyacyl Coenzyme A Dehydrogenase (EC 1.1.1.35, 1.3.3.6, 2.3.1.154, 2.3.1.16, 3.1.2.2, 4.2.1.17, 5.1.99.4, 6.2.1.-), encoded by ACAA1 or HSD17B10 or HADHA or ACOX3 or ACOT7 or ACOT8 or ACOT2 or ECHS1 or SLC27A1 or HSD17B4 or BAAT or HADHB or HADH or SLC27A2 or SLC27A3 or AASDH or ACOX1 or ACSF2 or SLC27A4 or ACAA2 or ACSF3 or ACOT4 or ACOT1 or AMACR or LOC344967.
- H2O + Oxygen + H+ + NAD+ + CoA + ATP + 9-Carboxy-Alpha-Chromanol → NADH + Propanoyl Coenzyme A + AMP + Diphosphate + Hydrogen Peroxide + 7-Carboxy-Alpha-Chromanol + Hydroxide Ion in the mitochondrion. 3-Hydroxyacyl Coenzyme A Dehydrogenase (EC 1.1.1.35, 1.3.3.6, 2.3.1.154, 2.3.1.16, 3.1.2.2, 4.2.1.17, 5.1.99.4, 6.2.1.-), encoded by ACAA1 or HSD17B10 or HADHA or ACOX3 or ACOT7 or ACOT8 or ACOT2 or ECHS1 or SLC27A1 or HSD17B4 or BAAT or HADHB or HADH or SLC27A2 or SLC27A3 or AASDH or ACOX1 or ACSF2 or SLC27A4 or ACAA2 or ACSF3 or ACOT4 or ACOT1 or AMACR or LOC344967.
- H2O + Oxygen + H+ + NAD+ + CoA + ATP + 7-Carboxy-Alpha-Chromanol → NADH + Acetyl Coenzyme A + AMP + Diphosphate + Hydrogen Peroxide + 5-Carboxy-Alpha-Chromanol + Hydroxide Ion in the mitochondrion. HMR_6488 (EC 2.6.1.1), no gene assigned.

Genes: CYP4F2, CYP4F3, CYP4F22, ACAA1, HSD17B10, HADHA, ACOX3, ACOT7, ACOT8, ACOT2, ECHS1, SLC27A1, HSD17B4, BAAT, HADHB, HADH, SLC27A2, SLC27A3, AASDH, ACOX1, ACSF2, SLC27A4, ACAA2, ACSF3, ACOT4, ACOT1, AMACR, LOC344967, DECR1, ECI1, ECI2, DECR2, CYP4F11, CYP4F8

Subsystem: Vitamin E metabolism